Dexamethasone (part 34 of 41)
Homo sapiens, Comparative Toxicogenomics Database, MeSH D003907

- [INS protein co-treated with Dexamethasone co-treated with 1-Methyl-3-isobutylxanthine co-treated with Indomethacin] results in decreased expression of TPM1 mRNA (PMID 28628672)
- [INS protein co-treated with Dexamethasone co-treated with 1-Methyl-3-isobutylxanthine co-treated with Indomethacin] results in decreased expression of TRPC4 mRNA (PMID 28628672)
- [INS protein co-treated with Dexamethasone co-treated with 1-Methyl-3-isobutylxanthine co-treated with Indomethacin] results in increased expression of ISM1 mRNA (PMID 28628672)
- [INS protein co-treated with Dexamethasone co-treated with 1-Methyl-3-isobutylxanthine co-treated with Indomethacin] results in increased expression of ITGA7 mRNA (PMID 28628672)
- [INS protein co-treated with Dexamethasone co-treated with 1-Methyl-3-isobutylxanthine co-treated with Indomethacin] results in increased expression of ITIH1 mRNA (PMID 28628672)
- [INS protein co-treated with Dexamethasone co-treated with 1-Methyl-3-isobutylxanthine co-treated with Indomethacin] results in increased expression of KCNB1 mRNA (PMID 28628672)
- [INS protein co-treated with Dexamethasone co-treated with 1-Methyl-3-isobutylxanthine co-treated with Indomethacin] results in increased expression of KLB mRNA (PMID 28628672)
- [INS protein co-treated with Dexamethasone co-treated with 1-Methyl-3-isobutylxanthine co-treated with Indomethacin] results in increased expression of LBP mRNA (PMID 28628672)
- [INS protein co-treated with Dexamethasone co-treated with 1-Methyl-3-isobutylxanthine co-treated with Indomethacin] results in increased expression of LEP mRNA (PMID 28628672)
- [INS protein co-treated with Dexamethasone co-treated with 1-Methyl-3-isobutylxanthine co-treated with Indomethacin] results in increased expression of LGALS12 mRNA (PMID 28628672)
- [INS protein co-treated with Dexamethasone co-treated with 1-Methyl-3-isobutylxanthine co-treated with Indomethacin] results in increased expression of LINC01140 mRNA (PMID 28628672)
- [INS protein co-treated with Dexamethasone co-treated with 1-Methyl-3-isobutylxanthine co-treated with Indomethacin] results in increased expression of LMO3 mRNA (PMID 28628672)
- [INS protein co-treated with Dexamethasone co-treated with 1-Methyl-3-isobutylxanthine co-treated with Indomethacin] results in increased expression of LPL mRNA (PMID 28628672)
- [INS protein co-treated with Dexamethasone co-treated with 1-Methyl-3-isobutylxanthine co-treated with Indomethacin] results in increased expression of MCAM mRNA (PMID 28628672)
- [INS protein co-treated with Dexamethasone co-treated with 1-Methyl-3-isobutylxanthine co-treated with Indomethacin] results in increased expression of MGP mRNA (PMID 28628672)
- [INS protein co-treated with Dexamethasone co-treated with 1-Methyl-3-isobutylxanthine co-treated with Indomethacin] results in increased expression of MLXIPL mRNA (PMID 28628672)
- [INS protein co-treated with Dexamethasone co-treated with 1-Methyl-3-isobutylxanthine co-treated with Indomethacin] results in increased expression of MMD mRNA (PMID 28628672)
- [INS protein co-treated with Dexamethasone co-treated with 1-Methyl-3-isobutylxanthine co-treated with Indomethacin] results in increased expression of MOGAT1 mRNA (PMID 28628672)
- [INS protein co-treated with Dexamethasone co-treated with 1-Methyl-3-isobutylxanthine co-treated with Indomethacin] results in increased expression of MRAP mRNA (PMID 28628672)
- [INS protein co-treated with Dexamethasone co-treated with 1-Methyl-3-isobutylxanthine co-treated with Indomethacin] results in increased expression of NEURL1B mRNA (PMID 28628672)
- [INS protein co-treated with Dexamethasone co-treated with 1-Methyl-3-isobutylxanthine co-treated with Indomethacin] results in increased expression of NKD2 mRNA (PMID 28628672)
- [INS protein co-treated with Dexamethasone co-treated with 1-Methyl-3-isobutylxanthine co-treated with Indomethacin] results in increased expression of NRCAM mRNA (PMID 28628672)
- [INS protein co-treated with Dexamethasone co-treated with 1-Methyl-3-isobutylxanthine co-treated with Indomethacin] results in increased expression of OSR2 mRNA (PMID 28628672)
- [INS protein co-treated with Dexamethasone co-treated with 1-Methyl-3-isobutylxanthine co-treated with Indomethacin] results in increased expression of PALMD mRNA (PMID 28628672)
- [INS protein co-treated with Dexamethasone co-treated with 1-Methyl-3-isobutylxanthine co-treated with Indomethacin] results in increased expression of PCK1 mRNA (PMID 28628672)
- [INS protein co-treated with Dexamethasone co-treated with 1-Methyl-3-isobutylxanthine co-treated with Indomethacin] results in increased expression of PDE8B mRNA (PMID 28628672)
- [INS protein co-treated with Dexamethasone co-treated with 1-Methyl-3-isobutylxanthine co-treated with Indomethacin] results in increased expression of PDGFD mRNA (PMID 28628672)
- [INS protein co-treated with Dexamethasone co-treated with 1-Methyl-3-isobutylxanthine co-treated with Indomethacin] results in increased expression of PDGFRL mRNA (PMID 28628672)
- [INS protein co-treated with Dexamethasone co-treated with 1-Methyl-3-isobutylxanthine co-treated with Indomethacin] results in increased expression of PDK4 mRNA (PMID 28628672)
- [INS protein co-treated with Dexamethasone co-treated with 1-Methyl-3-isobutylxanthine co-treated with Indomethacin] results in increased expression of PER1 mRNA (PMID 28628672)
- [INS protein co-treated with Dexamethasone co-treated with 1-Methyl-3-isobutylxanthine co-treated with Indomethacin] results in increased expression of PIK3C2B mRNA (PMID 28628672)
- [INS protein co-treated with Dexamethasone co-treated with 1-Methyl-3-isobutylxanthine co-treated with Indomethacin] results in increased expression of PIK3R1 mRNA (PMID 28628672)
- [INS protein co-treated with Dexamethasone co-treated with 1-Methyl-3-isobutylxanthine co-treated with Indomethacin] results in increased expression of PKD2L1 mRNA (PMID 28628672)
- [INS protein co-treated with Dexamethasone co-treated with 1-Methyl-3-isobutylxanthine co-treated with Indomethacin] results in increased expression of PKDCC mRNA (PMID 28628672)
- [INS protein co-treated with Dexamethasone co-treated with 1-Methyl-3-isobutylxanthine co-treated with Indomethacin] results in increased expression of PLA2G2A mRNA (PMID 28628672)
- [INS protein co-treated with Dexamethasone co-treated with 1-Methyl-3-isobutylxanthine co-treated with Indomethacin] results in increased expression of PLAAT3 mRNA (PMID 28628672)
- [INS protein co-treated with Dexamethasone co-treated with 1-Methyl-3-isobutylxanthine co-treated with Indomethacin] results in increased expression of PLIN1 mRNA (PMID 28628672)
- [INS protein co-treated with Dexamethasone co-treated with 1-Methyl-3-isobutylxanthine co-treated with Indomethacin] results in increased expression of PLIN5 mRNA (PMID 28628672)
- [INS protein co-treated with Dexamethasone co-treated with 1-Methyl-3-isobutylxanthine co-treated with Indomethacin] results in increased expression of PLTP mRNA (PMID 28628672)
- [INS protein co-treated with Dexamethasone co-treated with 1-Methyl-3-isobutylxanthine co-treated with Indomethacin] results in increased expression of PLXNA4 mRNA (PMID 28628672)
- [INS protein co-treated with Dexamethasone co-treated with 1-Methyl-3-isobutylxanthine co-treated with Indomethacin] results in increased expression of PNPLA2 mRNA (PMID 28628672)
- [INS protein co-treated with Dexamethasone co-treated with 1-Methyl-3-isobutylxanthine co-treated with Indomethacin] results in increased expression of PNPLA3 mRNA (PMID 28628672)
- [INS protein co-treated with Dexamethasone co-treated with 1-Methyl-3-isobutylxanthine co-treated with Indomethacin] results in increased expression of PPARG mRNA (PMID 28628672)
- [INS protein co-treated with Dexamethasone co-treated with 1-Methyl-3-isobutylxanthine co-treated with Indomethacin] results in increased expression of PPP1R1A mRNA (PMID 28628672)
- [INS protein co-treated with Dexamethasone co-treated with 1-Methyl-3-isobutylxanthine co-treated with Indomethacin] results in increased expression of PRKAR2B mRNA (PMID 28628672)
- [INS protein co-treated with Dexamethasone co-treated with 1-Methyl-3-isobutylxanthine co-treated with Indomethacin] results in increased expression of PRXL2A mRNA (PMID 28628672)
- [INS protein co-treated with Dexamethasone co-treated with 1-Methyl-3-isobutylxanthine co-treated with Indomethacin] results in increased expression of RASD1 mRNA (PMID 28628672)
- [INS protein co-treated with Dexamethasone co-treated with 1-Methyl-3-isobutylxanthine co-treated with Indomethacin] results in increased expression of RASSF4 mRNA (PMID 28628672)
- [INS protein co-treated with Dexamethasone co-treated with 1-Methyl-3-isobutylxanthine co-treated with Indomethacin] results in increased expression of RBP4 mRNA (PMID 28628672)
- [INS protein co-treated with Dexamethasone co-treated with 1-Methyl-3-isobutylxanthine co-treated with Indomethacin] results in increased expression of RDH5 mRNA (PMID 28628672)
- [INS protein co-treated with Dexamethasone co-treated with 1-Methyl-3-isobutylxanthine co-treated with Indomethacin] results in increased expression of RERG mRNA (PMID 28628672)
- [INS protein co-treated with Dexamethasone co-treated with 1-Methyl-3-isobutylxanthine co-treated with Indomethacin] results in increased expression of RETREG1 mRNA (PMID 28628672)
- [INS protein co-treated with Dexamethasone co-treated with 1-Methyl-3-isobutylxanthine co-treated with Indomethacin] results in increased expression of RGCC mRNA (PMID 28628672)
- [INS protein co-treated with Dexamethasone co-treated with 1-Methyl-3-isobutylxanthine co-treated with Indomethacin] results in increased expression of RNF150 mRNA (PMID 28628672)
- [INS protein co-treated with Dexamethasone co-treated with 1-Methyl-3-isobutylxanthine co-treated with Indomethacin] results in increased expression of RTN4RL1 mRNA (PMID 28628672)
- [INS protein co-treated with Dexamethasone co-treated with 1-Methyl-3-isobutylxanthine co-treated with Indomethacin] results in increased expression of SAA1 mRNA (PMID 28628672)
- [INS protein co-treated with Dexamethasone co-treated with 1-Methyl-3-isobutylxanthine co-treated with Indomethacin] results in increased expression of SAT1 mRNA (PMID 28628672)
- [INS protein co-treated with Dexamethasone co-treated with 1-Methyl-3-isobutylxanthine co-treated with Indomethacin] results in increased expression of SCARA5 mRNA (PMID 28628672)
- [INS protein co-treated with Dexamethasone co-treated with 1-Methyl-3-isobutylxanthine co-treated with Indomethacin] results in increased expression of SELENBP1 mRNA (PMID 28628672)
- [INS protein co-treated with Dexamethasone co-treated with 1-Methyl-3-isobutylxanthine co-treated with Indomethacin] results in increased expression of SELENOP mRNA (PMID 28628672)
- [INS protein co-treated with Dexamethasone co-treated with 1-Methyl-3-isobutylxanthine co-treated with Indomethacin] results in increased expression of SEMA3G mRNA (PMID 28628672)
- [INS protein co-treated with Dexamethasone co-treated with 1-Methyl-3-isobutylxanthine co-treated with Indomethacin] results in increased expression of SERPINF1 mRNA (PMID 28628672)
- [INS protein co-treated with Dexamethasone co-treated with 1-Methyl-3-isobutylxanthine co-treated with Indomethacin] results in increased expression of SHMT1 mRNA (PMID 28628672)
- [INS protein co-treated with Dexamethasone co-treated with 1-Methyl-3-isobutylxanthine co-treated with Indomethacin] results in increased expression of SLC25A18 mRNA (PMID 28628672)
- [INS protein co-treated with Dexamethasone co-treated with 1-Methyl-3-isobutylxanthine co-treated with Indomethacin] results in increased expression of SLC40A1 mRNA (PMID 28628672)
- [INS protein co-treated with Dexamethasone co-treated with 1-Methyl-3-isobutylxanthine co-treated with Indomethacin] results in increased expression of SLC44A1 mRNA (PMID 28628672)
- [INS protein co-treated with Dexamethasone co-treated with 1-Methyl-3-isobutylxanthine co-treated with Indomethacin] results in increased expression of SMIM3 mRNA (PMID 28628672)
- [INS protein co-treated with Dexamethasone co-treated with 1-Methyl-3-isobutylxanthine co-treated with Indomethacin] results in increased expression of SMOC2 mRNA (PMID 28628672)
- [INS protein co-treated with Dexamethasone co-treated with 1-Methyl-3-isobutylxanthine co-treated with Indomethacin] results in increased expression of SORBS1 mRNA (PMID 28628672)
- [INS protein co-treated with Dexamethasone co-treated with 1-Methyl-3-isobutylxanthine co-treated with Indomethacin] results in increased expression of SORT1 mRNA (PMID 28628672)
- [INS protein co-treated with Dexamethasone co-treated with 1-Methyl-3-isobutylxanthine co-treated with Indomethacin] results in increased expression of SPARCL1 mRNA (PMID 28628672)
- [INS protein co-treated with Dexamethasone co-treated with 1-Methyl-3-isobutylxanthine co-treated with Indomethacin] results in increased expression of SPON1 mRNA (PMID 28628672)
- [INS protein co-treated with Dexamethasone co-treated with 1-Methyl-3-isobutylxanthine co-treated with Indomethacin] results in increased expression of SPRY1 mRNA (PMID 28628672)
- [INS protein co-treated with Dexamethasone co-treated with 1-Methyl-3-isobutylxanthine co-treated with Indomethacin] results in increased expression of SRPX2 mRNA (PMID 28628672)
- [INS protein co-treated with Dexamethasone co-treated with 1-Methyl-3-isobutylxanthine co-treated with Indomethacin] results in increased expression of SRPX mRNA (PMID 28628672)
- [INS protein co-treated with Dexamethasone co-treated with 1-Methyl-3-isobutylxanthine co-treated with Indomethacin] results in increased expression of STAR mRNA (PMID 28628672)
- [INS protein co-treated with Dexamethasone co-treated with 1-Methyl-3-isobutylxanthine co-treated with Indomethacin] results in increased expression of TF mRNA (PMID 28628672)
- [INS protein co-treated with Dexamethasone co-treated with 1-Methyl-3-isobutylxanthine co-treated with Indomethacin] results in increased expression of THRSP mRNA (PMID 28628672)
- [INS protein co-treated with Dexamethasone co-treated with 1-Methyl-3-isobutylxanthine co-treated with Indomethacin] results in increased expression of TIMP4 mRNA (PMID 28628672)
- [INS protein co-treated with Dexamethasone co-treated with 1-Methyl-3-isobutylxanthine co-treated with Indomethacin] results in increased expression of TLE2 mRNA (PMID 28628672)
- [INS protein co-treated with Dexamethasone co-treated with 1-Methyl-3-isobutylxanthine co-treated with Indomethacin] results in increased expression of TM7SF2 mRNA (PMID 28628672)
- [INS protein co-treated with Dexamethasone co-treated with 1-Methyl-3-isobutylxanthine co-treated with Indomethacin] results in increased expression of TMEM158 mRNA (PMID 28628672)
- [INS protein co-treated with Dexamethasone co-treated with 1-Methyl-3-isobutylxanthine co-treated with Indomethacin] results in increased expression of TMEM170B mRNA (PMID 28628672)
- [INS protein co-treated with Dexamethasone co-treated with 1-Methyl-3-isobutylxanthine co-treated with Indomethacin] results in increased expression of TMT1A mRNA (PMID 28628672)
- [INS protein co-treated with Dexamethasone co-treated with 1-Methyl-3-isobutylxanthine co-treated with Indomethacin] results in increased expression of TRARG1 mRNA (PMID 28628672)
- [INS protein co-treated with Dexamethasone co-treated with 1-Methyl-3-isobutylxanthine co-treated with Indomethacin] results in increased expression of TRIL mRNA (PMID 28628672)
- [INS protein co-treated with Dexamethasone co-treated with 1-Methyl-3-isobutylxanthine co-treated with Indomethacin] results in increased expression of UCP2 mRNA (PMID 28628672)
- [INS protein co-treated with Dexamethasone co-treated with 1-Methyl-3-isobutylxanthine co-treated with Indomethacin] results in increased expression of VEGFD mRNA (PMID 28628672)
- [INS protein co-treated with Dexamethasone co-treated with 1-Methyl-3-isobutylxanthine co-treated with Indomethacin] results in increased expression of VIT mRNA (PMID 28628672)
- [INS protein co-treated with Dexamethasone co-treated with 1-Methyl-3-isobutylxanthine co-treated with Indomethacin] results in increased expression of ZBED3 mRNA (PMID 28628672)
- [INS protein co-treated with Dexamethasone co-treated with 1-Methyl-3-isobutylxanthine co-treated with Indomethacin] results in increased expression of ZBTB16 mRNA (PMID 28628672)
- NLRC5 protein promotes the reaction [[1-Methyl-3-isobutylxanthine co-treated with Dexamethasone co-treated with INS protein] inhibits the reaction [TGFB1 protein results in increased phosphorylation of NFKBIA protein]] (PMID 26806094)
- NLRC5 protein promotes the reaction [[1-Methyl-3-isobutylxanthine co-treated with Dexamethasone co-treated with INS protein] inhibits the reaction [TGFB1 protein results in increased phosphorylation of RELA protein]] (PMID 26806094)
- octocrylene promotes the reaction [[Dexamethasone co-treated with 1-Methyl-3-isobutylxanthine co-treated with INS protein] results in increased expression of PPARG mRNA] (PMID 34864131)
- [Orlistat co-treated with Rosiglitazone co-treated with TF protein co-treated with INS protein co-treated with Dexamethasone co-treated with 1-Methyl-3-isobutylxanthine co-treated with Hydrocortisone co-treated with Triiodothyronine] results in decreased expression of NFE2L2 mRNA (PMID 33476690)
- [Orlistat co-treated with Rosiglitazone co-treated with TF protein co-treated with INS protein co-treated with Dexamethasone co-treated with 1-Methyl-3-isobutylxanthine co-treated with Hydrocortisone co-treated with Triiodothyronine] results in decreased expression of TGFB1 mRNA (PMID 33476690)
- Orlistat inhibits the reaction [[Rosiglitazone co-treated with TF protein co-treated with INS protein co-treated with Dexamethasone co-treated with 1-Methyl-3-isobutylxanthine co-treated with Hydrocortisone co-treated with Triiodothyronine] results in increased expression of PPARD mRNA] (PMID 33476690)
- Orlistat inhibits the reaction [[Rosiglitazone co-treated with TF protein co-treated with INS protein co-treated with Dexamethasone co-treated with 1-Methyl-3-isobutylxanthine co-treated with Hydrocortisone co-treated with Triiodothyronine] results in increased expression of UCP1 mRNA] (PMID 33476690)
- oxybenzone promotes the reaction [[Dexamethasone co-treated with 1-Methyl-3-isobutylxanthine co-treated with INS protein] results in increased expression of PPARG mRNA] (PMID 34864131)
- PEBP1 protein results in decreased susceptibility to [INS protein co-treated with 1-Methyl-3-isobutylxanthine co-treated with Dexamethasone] (PMID 26670611)
- Pioglitazone promotes the reaction [[Dexamethasone co-treated with 1-Methyl-3-isobutylxanthine co-treated with INS protein] results in decreased secretion of TNFRSF11B protein] (PMID 31016361)
- PPARG protein results in decreased susceptibility to [INS protein co-treated with 1-Methyl-3-isobutylxanthine co-treated with Dexamethasone] (PMID 26670611)
- [Rosiglitazone co-treated with 1-Methyl-3-isobutylxanthine co-treated with Dexamethasone co-treated with Indomethacin co-treated with INS protein] results in increased expression of LEP mRNA (PMID 23086663)
- [Rosiglitazone co-treated with 1-Methyl-3-isobutylxanthine co-treated with Dexamethasone co-treated with Indomethacin co-treated with INS protein] results in increased expression of LPL mRNA (PMID 23086663)
- [Rosiglitazone co-treated with Dexamethasone co-treated with 1-Methyl-3-isobutylxanthine co-treated with INS protein] results in increased expression of LPL mRNA (PMID 20206132, 33865937)
- [Rosiglitazone co-treated with Dexamethasone co-treated with 1-Methyl-3-isobutylxanthine co-treated with INS protein] results in increased expression of LPL protein (PMID 33865937)
- [Rosiglitazone co-treated with Dexamethasone co-treated with 1-Methyl-3-isobutylxanthine co-treated with INS protein] results in increased expression of PPARG mRNA (PMID 20206132, 33865937)
- [Rosiglitazone co-treated with Dexamethasone co-treated with 1-Methyl-3-isobutylxanthine co-treated with INS protein] results in increased expression of PPARG protein (PMID 20206132, 33865937)
- [Rosiglitazone co-treated with TF protein co-treated with INS protein co-treated with Dexamethasone co-treated with 1-Methyl-3-isobutylxanthine co-treated with Hydrocortisone co-treated with Triiodothyronine] results in increased expression of PPARA mRNA (PMID 33476690)
- [Rosiglitazone co-treated with TF protein co-treated with INS protein co-treated with Dexamethasone co-treated with 1-Methyl-3-isobutylxanthine co-treated with Hydrocortisone co-treated with Triiodothyronine] results in increased expression of PPARD mRNA (PMID 33476690)
- [Rosiglitazone co-treated with TF protein co-treated with INS protein co-treated with Dexamethasone co-treated with 1-Methyl-3-isobutylxanthine co-treated with Hydrocortisone co-treated with Triiodothyronine] results in increased expression of PPARGC1A mRNA (PMID 33476690)
- [Rosiglitazone co-treated with TF protein co-treated with INS protein co-treated with Dexamethasone co-treated with 1-Methyl-3-isobutylxanthine co-treated with Hydrocortisone co-treated with Triiodothyronine] results in increased expression of PPARG mRNA (PMID 33476690)
- [Rosiglitazone co-treated with TF protein co-treated with INS protein co-treated with Dexamethasone co-treated with 1-Methyl-3-isobutylxanthine co-treated with Hydrocortisone co-treated with Triiodothyronine] results in increased expression of PPARG protein (PMID 33476690)
- [Rosiglitazone co-treated with TF protein co-treated with INS protein co-treated with Dexamethasone co-treated with 1-Methyl-3-isobutylxanthine co-treated with Hydrocortisone co-treated with Triiodothyronine] results in increased expression of SREBF1 mRNA (PMID 33476690)
- [Rosiglitazone co-treated with TF protein co-treated with INS protein co-treated with Dexamethasone co-treated with 1-Methyl-3-isobutylxanthine co-treated with Hydrocortisone co-treated with Triiodothyronine] results in increased expression of UCP1 mRNA (PMID 33476690)
- Rosiglitazone inhibits the reaction [[Ascorbic Acid co-treated with beta-glycerophosphoric acid co-treated with Dexamethasone co-treated with INS protein] results in increased expression of SP7 mRNA] (PMID 25932594)
- Rosiglitazone promotes the reaction [[Ascorbic Acid co-treated with beta-glycerophosphoric acid co-treated with Dexamethasone co-treated with INS protein] results in increased expression of NR1H3 mRNA] (PMID 25932594)
- Rosiglitazone promotes the reaction [[Ascorbic Acid co-treated with beta-glycerophosphoric acid co-treated with Dexamethasone co-treated with INS protein] results in increased expression of SREBF1 mRNA] (PMID 25932594)
- Rosmarinic Acid affects the reaction [[Rosiglitazone co-treated with TF protein co-treated with INS protein co-treated with Dexamethasone co-treated with 1-Methyl-3-isobutylxanthine co-treated with Hydrocortisone co-treated with Triiodothyronine] results in increased expression of PPARGC1A mRNA] (PMID 33476690)
- [Rosmarinic Acid co-treated with Rosiglitazone co-treated with TF protein co-treated with INS protein co-treated with Dexamethasone co-treated with 1-Methyl-3-isobutylxanthine co-treated with Hydrocortisone co-treated with Triiodothyronine] results in decreased expression of NFE2L2 mRNA (PMID 33476690)
- [Rosmarinic Acid co-treated with Rosiglitazone co-treated with TF protein co-treated with INS protein co-treated with Dexamethasone co-treated with 1-Methyl-3-isobutylxanthine co-treated with Hydrocortisone co-treated with Triiodothyronine] results in decreased expression of TGFB1 mRNA (PMID 33476690)
- [Rosmarinic Acid co-treated with Rosiglitazone co-treated with TF protein co-treated with INS protein co-treated with Dexamethasone co-treated with 1-Methyl-3-isobutylxanthine co-treated with Hydrocortisone co-treated with Triiodothyronine] results in increased expression of NFKBIA mRNA (PMID 33476690)
- Rosmarinic Acid inhibits the reaction [[Rosiglitazone co-treated with TF protein co-treated with INS protein co-treated with Dexamethasone co-treated with 1-Methyl-3-isobutylxanthine co-treated with Hydrocortisone co-treated with Triiodothyronine] results in increased expression of PPARA mRNA] (PMID 33476690)
- Rosmarinic Acid inhibits the reaction [[Rosiglitazone co-treated with TF protein co-treated with INS protein co-treated with Dexamethasone co-treated with 1-Methyl-3-isobutylxanthine co-treated with Hydrocortisone co-treated with Triiodothyronine] results in increased expression of PPARD mRNA] (PMID 33476690)
- Rosmarinic Acid inhibits the reaction [[Rosiglitazone co-treated with TF protein co-treated with INS protein co-treated with Dexamethasone co-treated with 1-Methyl-3-isobutylxanthine co-treated with Hydrocortisone co-treated with Triiodothyronine] results in increased expression of PPARG protein] (PMID 33476690)
- Rosmarinic Acid inhibits the reaction [[Rosiglitazone co-treated with TF protein co-treated with INS protein co-treated with Dexamethasone co-treated with 1-Methyl-3-isobutylxanthine co-treated with Hydrocortisone co-treated with Triiodothyronine] results in increased expression of SREBF1 mRNA] (PMID 33476690)
- Rosmarinic Acid inhibits the reaction [[Rosiglitazone co-treated with TF protein co-treated with INS protein co-treated with Dexamethasone co-treated with 1-Methyl-3-isobutylxanthine co-treated with Hydrocortisone co-treated with Triiodothyronine] results in increased expression of UCP1 mRNA] (PMID 33476690)
- SIRT1 protein results in increased susceptibility to [1-Methyl-3-isobutylxanthine co-treated with Dexamethasone co-treated with INS protein] (PMID 26435214)
- T 0070907 inhibits the reaction [[Rosiglitazone co-treated with 1-Methyl-3-isobutylxanthine co-treated with Dexamethasone co-treated with Indomethacin co-treated with INS protein] results in increased expression of LEP mRNA] (PMID 23086663)
- T 0070907 inhibits the reaction [[Rosiglitazone co-treated with 1-Methyl-3-isobutylxanthine co-treated with Dexamethasone co-treated with Indomethacin co-treated with INS protein] results in increased expression of LPL mRNA] (PMID 23086663)
- T 0070907 inhibits the reaction [[triflumizol co-treated with 1-Methyl-3-isobutylxanthine co-treated with Dexamethasone co-treated with Indomethacin co-treated with INS protein] results in increased expression of LEP mRNA] (PMID 23086663)
- T 0070907 inhibits the reaction [[triflumizol co-treated with 1-Methyl-3-isobutylxanthine co-treated with Dexamethasone co-treated with Indomethacin co-treated with INS protein] results in increased expression of LPL mRNA] (PMID 23086663)
- TGFB1 protein inhibits the reaction [[Rosiglitazone co-treated with Dexamethasone co-treated with 1-Methyl-3-isobutylxanthine co-treated with INS protein] results in increased expression of LPL mRNA] (PMID 20206132)
- TGFB1 protein inhibits the reaction [[Rosiglitazone co-treated with Dexamethasone co-treated with 1-Methyl-3-isobutylxanthine co-treated with INS protein] results in increased expression of PPARG mRNA] (PMID 20206132)
- tributyltin inhibits the reaction [[Ascorbic Acid co-treated with beta-glycerophosphoric acid co-treated with Dexamethasone co-treated with INS protein] results in increased expression of SP7 mRNA] (PMID 25932594)
- tributyltin promotes the reaction [[Ascorbic Acid co-treated with beta-glycerophosphoric acid co-treated with Dexamethasone co-treated with INS protein] results in increased expression of NR1H3 mRNA] (PMID 25932594)
- tributyltin promotes the reaction [[Ascorbic Acid co-treated with beta-glycerophosphoric acid co-treated with Dexamethasone co-treated with INS protein] results in increased expression of SREBF1 mRNA] (PMID 25932594)
- tributyltin promotes the reaction [[Dexamethasone co-treated with 1-Methyl-3-isobutylxanthine co-treated with INS protein] results in decreased secretion of TNFRSF11B protein] (PMID 31016361)
- [triflumizol co-treated with 1-Methyl-3-isobutylxanthine co-treated with Dexamethasone co-treated with Indomethacin co-treated with INS protein] results in increased expression of LEP mRNA (PMID 23086663)
- [triflumizol co-treated with 1-Methyl-3-isobutylxanthine co-treated with Dexamethasone co-treated with Indomethacin co-treated with INS protein] results in increased expression of LPL mRNA (PMID 23086663)
- [Vitamin D co-treated with bisphenol A co-treated with 1-Methyl-3-isobutylxanthine co-treated with Dexamethasone co-treated with INS protein] affects the expression of LPL mRNA (PMID 33836827)
- [Vitamin D co-treated with bisphenol A co-treated with 1-Methyl-3-isobutylxanthine co-treated with Dexamethasone co-treated with INS protein] affects the expression of PPARG mRNA (PMID 33836827)
- [Vitamin D co-treated with bisphenol A co-treated with 1-Methyl-3-isobutylxanthine co-treated with Dexamethasone co-treated with INS protein] affects the expression of SREBF1 mRNA (PMID 33836827)
- [Vitamin D co-treated with bisphenol A co-treated with 1-Methyl-3-isobutylxanthine co-treated with Dexamethasone co-treated with INS protein] results in decreased expression of INSIG2 mRNA (PMID 33836827)
- [Vitamin D co-treated with bisphenol A co-treated with 1-Methyl-3-isobutylxanthine co-treated with Dexamethasone co-treated with INS protein] results in increased expression of SLC2A4 protein (PMID 33836827)
- [Vitamin D co-treated with bisphenol A co-treated with 1-Methyl-3-isobutylxanthine co-treated with Dexamethasone co-treated with INS protein] results in increased expression of VDR protein (PMID 33836827)
- [acetyl methyl tetramethyl tetralin co-treated with Biotin co-treated with Pantothenic Acid co-treated with Dexamethasone co-treated with INS1 protein co-treated with 1-Methyl-3-isobutylxanthine co-treated with Thyroxine co-treated with TF protein] results in decreased expression of SDHA protein (PMID 34323617)
